GABA synthesis

Organism: Homo sapiens
Source: Reactome R-HSA-888568; GO: GABA biosynthetic process (GO:0009449)

GABA synthesized uniquely by two forms of glutamate decarboxylases, GAD65 and GAD67, that are functionally distinct and have different co-factor requirements. GAD65 is functionally linked to VGAT, the GABA transporter and selectively GABA synthesized by GAD65 is preferably loaded into the synaptic vesicles. GABA synthesized by GAD67 may be used for functions other than nuerotransmission.
References, PMID: 12467378, 9777630, 9871412

Parent pathway: GABA synthesis, release, reuptake and degradation

Steps (the source gives no order):

(1) Synthesis of GABA by GAD1
Reaction: L-Glu + H+ -> CO2 + GABA
Location: cytosol
Catalyst: PXLP-K405-GAD1 dimer [clathrin-sculpted gamma-aminobutyric acid transport vesicle membrane], glutamate decarboxylase activity (EC 4.1.1.15)
GAD1 (GAD67) is evenly spread throughout the neuronal cytoplasm and is invoved in GABA synthesis that is used for synaptogenesis, protection against neural injury and as an energy source through the GABA shunt.
Where:
  L-Glu = L-glutamate(1-)
  GABA = gamma-aminobutyric acid zwitterion
  PXLP-K405-GAD1 dimer = complex of 2 PXLP-K405-GAD1
  PXLP-K405-GAD1: with N6-pyridoxal phosphate-L-lysine at 405
References, PMID: 16759710, 17767149

(2) Synthesis of GABA by GAD2
Reaction: L-Glu + H+ -> CO2 + GABA
Location: cytosol
Catalyst: PXLP-GAD dimers [clathrin-sculpted gamma-aminobutyric acid transport vesicle membrane], glutamate decarboxylase activity (EC 4.1.1.15)
GAD65 or GAD2 is concentrated in the nerve terminal region in the neurons and is involved in the synthesis of GABA which is used as a neurotransmitter.
Where:
  PXLP-GAD dimers = any of PXLP-K396-GAD2 dimer, PXLP-GAD1:PXLP-GAD2
  PXLP-K396-GAD2 dimer = complex of 2 PXLP-K396-GAD2
  PXLP-K396-GAD2: with N6-pyridoxal phosphate-L-lysine at 396
  PXLP-GAD1:PXLP-GAD2 = complex of PXLP-K396-GAD2, PXLP-K405-GAD1
References, PMID: 14691540
Leads on, in another pathway, to: Loading of GABA into clathrin sculpted GABA transport vesicle lumen (in GABA synthesis, release, reuptake and degradation)

Genes (2): GAD1, GAD2